Organism: Mus musculus

Receptors in cell-cell communication lists:
- Adora1 (Adenosine receptor A1): listed by CellChatDB v2; Adenosine signalling; non-protein signaling; PMID 32514148
- Adora2a (Adenosine receptor A2a): listed by CellChatDB v2; Adenosine signalling; non-protein signaling; PMID 32514152
- Adora2b (Adenosine receptor A2b): listed by CellChatDB v2; Adenosine signalling; non-protein signaling; PMID 32514156
- Adora3 (Adenosine receptor A3): listed by CellChatDB v2; Adenosine signalling; non-protein signaling; PMID 32514160

Ligand: Slc29a1+Nt5e